Felodipine
Canis lupus familiaris, Comparative Toxicogenomics Database, MeSH D015736

Felodipine results in increased activity of protein:
- NR1I2 (PMID 27732639)
